Staphylococcus aureus N315 (BioModels MODEL2007150001): Transport reactions
Organism: Staphylococcus aureus
146 reactions.
The model assigns no subsystems; reactions are grouped by the KEGG pathway of their KEGG reaction, so a group may be only a fragment of its pathway.

1. T00001
   1-carboxymethylpyridinium [extracellular space] + H+ [extracellular space] <-> H+ [cytosol] + 1-carboxymethylpyridinium [cytosol]

2. T00002
   H+ [extracellular space] + Deoxyadenosine [extracellular space] <-> H+ [cytosol] + Deoxyadenosine [cytosol]

3. T00003
   H+ [extracellular space] + Deoxycytidine [extracellular space] <-> H+ [cytosol] + Deoxycytidine [cytosol]

4. T00004
   H+ [extracellular space] + Deoxyuridine [extracellular space] <-> H+ [cytosol] + Deoxyuridine [cytosol]

5. T00005
   H+ [extracellular space] + 2-dimethylsulfoniopropionate [extracellular space] <-> H+ [cytosol] + 2-dimethylsulfoniopropionate [cytosol]

6. T00006
   H+ [extracellular space] + 3-dimethylsulfoniopropionate [extracellular space] <-> H+ [cytosol] + 3-dimethylsulfoniopropionate [cytosol]

7. T00007
   H+ [extracellular space] + Adenosine [extracellular space] <-> H+ [cytosol] + Adenosine [cytosol]

8. T00008
   H+ [extracellular space] + 4-aminobenzoyl-glutamate [extracellular space] <-> H+ [cytosol] + 4-aminobenzoyl-glutamate [cytosol]

9. T00009
   NH4+ [extracellular space] <-> NH4+ [cytosol]

10. T00010
   Arbutin [extracellular space] + Protein N(pi)-phospho-L-histidine [cytosol] <-> Arbutin 6-phosphate [cytosol] + Protein histidine [cytosol]

11. T00026
   Protein N(pi)-phospho-L-histidine [cytosol] + D-Fructose [extracellular space] <-> D-Fructose 1-phosphate [cytosol] + Protein histidine [cytosol]

12. T00028
   Protein N(pi)-phospho-L-histidine [cytosol] + D-Glucosamine [extracellular space] <-> D-Glucosamine 6-phosphate [cytosol] + Protein histidine [cytosol]

13. T00045
   Protein N(pi)-phospho-L-histidine [cytosol] + Galactitol [extracellular space] <-> Protein histidine [cytosol] + Galactitol 1-phosphate [cytosol]

14. T00048
   Protein N(pi)-phospho-L-histidine [cytosol] + D-Glucose [extracellular space] <-> Protein histidine [cytosol] + D-Glucose 6-phosphate [cytosol]

15. T00047
   Orthophosphate [cytosol] + D-Glucose 6-phosphate [extracellular space] + Orthophosphate [extracellular space] <-> D-Glucose 6-phosphate [cytosol]

16. T00060
   Protein N(pi)-phospho-L-histidine [cytosol] + Melannin [extracellular space] <-> Lactose 6'-phosphate [cytosol] + Protein histidine [cytosol]

17. T00086
   Protein N(pi)-phospho-L-histidine [cytosol] + Maltose [extracellular space] <-> Maltose 6-phosphate [cytosol] + Protein histidine [cytosol]

18. T00089
   Protein N(pi)-phospho-L-histidine [cytosol] + Mannitol [extracellular space] <-> D-Mannitol 1-phosphate [cytosol] + Protein histidine [cytosol]

19. T00094
   Protein N(pi)-phospho-L-histidine [cytosol] + N-Acetyl-D-glucosamine [extracellular space] <-> N-Acetyl-D-glucosamine 6-phosphate [cytosol] + Protein histidine [cytosol]

20. T00109
   Protein N(pi)-phospho-L-histidine [cytosol] + Salicin [extracellular space] <-> Protein histidine [cytosol] + Salicin 6-phosphate [cytosol]

21. T00112
   Protein N(pi)-phospho-L-histidine [cytosol] + sucrose [extracellular space] <-> Sucrose 6'-phosphate [cytosol] + Protein histidine [cytosol]

22. T00114
   Protein N(pi)-phospho-L-histidine [cytosol] + D-Glucose [extracellular space] <-> Protein histidine [cytosol] + alpha,alpha'-Trehalose 6-phosphate [cytosol]

23. T00141
   D-Mannosamine [extracellular space] + Protein N(pi)-phospho-L-histidine [cytosol] <-> D-mannosamine-6-phosphate [cytosol] + Protein histidine [cytosol]

24. T00011
   H+ [extracellular space] + L-Arginine [extracellular space] <-> H+ [cytosol] + L-Arginine [cytosol]

25. T00063
   ATP [cytosol] + L-Arginine [extracellular space] + H2O [extracellular space] <-> Orthophosphate [cytosol] + ADP [cytosol] + L-Arginine [cytosol]

26. T00064
   L-Ornithine [cytosol] + L-Arginine [extracellular space] + L-Ornithine [extracellular space] <-> L-Arginine [cytosol]

27. T00012
   H+ [extracellular space] + Bicozamycin [cytosol] + Bicozamycin [extracellular space] <-> H+ [cytosol]

28. T00013
   Biotin [extracellular space] <-> Biotin [cytosol]

29. T00014
   H+ [extracellular space] + CaHPO4 [extracellular space] <-> H+ [cytosol] + CaHPO4 [cytosol]

30. T00015
   H+ [extracellular space] + Choline [extracellular space] <-> Choline [cytosol] + H+ [cytosol]

31. T00018
   ATP [cytosol] + Cobalt ion [extracellular space] + H2O [extracellular space] <-> Orthophosphate [cytosol] + ADP [cytosol] + Cobalt ion [cytosol]

32. T00016
   2 H+ [extracellular space] + Cobalt ion [cytosol] + Cobalt ion [extracellular space] <-> 2 H+ [cytosol]

33. T00017
   H+ [extracellular space] + Potassium cation [extracellular space] + Cobalt ion [cytosol] + Cobalt ion [extracellular space] <-> H+ [cytosol] + Potassium cation [cytosol]

34. T00104
   Potassium cation [extracellular space] + Sodium cation [extracellular space] <-> Potassium cation [cytosol] + Sodium cation [cytosol]

35. T00116
   ATP [cytosol] + Potassium cation [extracellular space] + H2O [extracellular space] <-> Orthophosphate [cytosol] + ADP [cytosol] + Potassium cation [cytosol]

36. T00122
   H+ [extracellular space] + Potassium cation [extracellular space] + Zinc cation [cytosol] + Zinc cation [extracellular space] <-> H+ [cytosol] + Potassium cation [cytosol]

37. T00025
   D-Alanine [extracellular space] + Sodium cation [extracellular space] <-> D-Alanine [cytosol] + Sodium cation [cytosol]

38. T00024
   H+ [extracellular space] + D-Alanine [extracellular space] <-> H+ [cytosol] + D-Alanine [cytosol]

39. T00053
   Sodium cation [extracellular space] + Betaine [extracellular space] <-> Betaine [cytosol] + Sodium cation [cytosol]

40. T00051
   ATP [cytosol] + H2O [extracellular space] + Betaine [extracellular space] <-> Orthophosphate [cytosol] + Betaine [cytosol] + ADP [cytosol]

41. T00052
   H+ [extracellular space] + Betaine [extracellular space] <-> H+ [cytosol] + Betaine [cytosol]

42. T00062
   Sodium cation [extracellular space] + L-Alanine [extracellular space] <-> L-Alanine [cytosol] + Sodium cation [cytosol]

43. T00061
   H+ [extracellular space] + L-Alanine [extracellular space] <-> H+ [cytosol] + L-Alanine [cytosol]

44. T00065
   Sodium cation [extracellular space] + L-Aspartate [extracellular space] <-> L-Aspartate [cytosol] + Sodium cation [cytosol]

45. T00068
   Sodium cation [extracellular space] + L-Glutamate [extracellular space] <-> L-Glutamate [cytosol] + Sodium cation [cytosol]

46. T00067
   H+ [extracellular space] + L-Glutamate [extracellular space] <-> H+ [cytosol] + L-Glutamate [cytosol]

47. T00076
   Sodium cation [extracellular space] + L-Proline [extracellular space] <-> L-Proline [cytosol] + Sodium cation [cytosol]

48. T00105
   H+ [extracellular space] + L-Proline [extracellular space] <-> H+ [cytosol] + L-Proline [cytosol]

49. T00095
   Sodium cation [extracellular space] + N-Acetylneuraminate [extracellular space] <-> N-Acetylneuraminate [cytosol] + Sodium cation [cytosol]

50. T00101
   Sodium cation [extracellular space] + Orthophosphate [extracellular space] <-> Orthophosphate [cytosol] + Sodium cation [cytosol]

51. T00110
   ATP [cytosol] + H2O [extracellular space] + Sodium cation [cytosol] + Sodium cation [extracellular space] <-> Orthophosphate [cytosol] + ADP [cytosol]

52. T00128
   Orthophosphate [extracellular space] + Sodium cation [extracellular space] <-> Orthophosphate [cytosol] + Sodium cation [cytosol]

53. T00136
   Glycine [extracellular space] + Sodium cation [extracellular space] <-> Glycine [cytosol] + Sodium cation [cytosol]

54. T00054
   H+ [extracellular space] + Glycine [extracellular space] <-> H+ [cytosol] + Glycine [cytosol]

55. T00019
   Cobalt ion [extracellular space] <-> Cobalt ion [cytosol]

56. T00020
   H+ [extracellular space] + CoHPO4 [extracellular space] <-> H+ [cytosol] + CoHPO4 [cytosol]

57. T00021
   ATP [cytosol] + H2O [extracellular space] + Copper [cytosol] + Copper [extracellular space] <-> Orthophosphate [cytosol] + ADP [cytosol]

58. T00022
   ATP [cytosol] + H2O [extracellular space] + L-Cystine [extracellular space] <-> Orthophosphate [cytosol] + ADP [cytosol] + L-Cystine [cytosol]

59. T00023
   H+ [extracellular space] + Cytidine [extracellular space] <-> H+ [cytosol] + Cytidine [cytosol]

60. T00027
   H+ [extracellular space] + D-Gluconic acid [extracellular space] <-> D-Gluconic acid [cytosol] + H+ [cytosol]

61. T00029
   D-Glucose [extracellular space] <-> beta-D-Glucose [cytosol]

62. T00030
   ATP [cytosol] + H2O [extracellular space] + LL-2,6-Diaminoheptanedioate [extracellular space] <-> ADP [cytosol] + LL-2,6-Diaminoheptanedioate [cytosol]

63. T00031
   H+ [extracellular space] + Dipeptide [extracellular space] <-> H+ [cytosol] + Dipeptide [cytosol]

64. T00032
   H+ [extracellular space] + (R)-Lactate [extracellular space] <-> H+ [cytosol] + (R)-Lactate [cytosol]

65. T00033
   D-Ribose [extracellular space] <-> D-Ribose [cytosol]

66. T00034
   H+ [extracellular space] + D-Serine [extracellular space] <-> H+ [cytosol] + D-Serine [cytosol]

67. T00035
   ATP [cytosol] + H2O [extracellular space] + Maltose [extracellular space] <-> Orthophosphate [cytosol] + ADP [cytosol] + Maltose [cytosol]

68. T00036
   H+ [extracellular space] + Ectoine [extracellular space] <-> H+ [cytosol] + Ectoine [cytosol]

69. T00037
   Erythritol [extracellular space] <-> Erythritol [cytosol]

70. T00038
   ATP [cytosol] + H2O [extracellular space] + Fe3-anguibactin [extracellular space] <-> Orthophosphate [cytosol] + ADP [cytosol] + Fe3-anguibactin [cytosol]

71. T00039
   ATP [cytosol] + H2O [extracellular space] + Fe3-dicitrate [extracellular space] <-> Orthophosphate [cytosol] + ADP [cytosol] + Fe3-dicitrate [cytosol]

72. T00040
   ATP [cytosol] + H2O [extracellular space] + Fe3-ferrichrome [extracellular space] <-> Orthophosphate [cytosol] + ADP [cytosol] + Fe3-ferrichrome [cytosol]

73. T00041
   ATP [cytosol] + H2O [extracellular space] + Fe3+ [extracellular space] <-> Orthophosphate [cytosol] + ADP [cytosol] + Fe3+ [cytosol]

74. T00042
   ATP [cytosol] + H2O [extracellular space] + Fe2+ [extracellular space] <-> Orthophosphate [cytosol] + ADP [cytosol] + Fe2+ [cytosol]

75. T00043
   Fe2+ [extracellular space] <-> Fe2+ [cytosol]

76. T00044
   Orthophosphate [cytosol] + D-Fructose 6-phosphate [extracellular space] + Orthophosphate [extracellular space] <-> D-Fructose 6-phosphate [cytosol]

77. T00046
   H+ [extracellular space] + gamma-butyrobetaine [extracellular space] <-> H+ [cytosol] + 4-Trimethylammoniobutanoate [cytosol]

78. T00049
   Orthophosphate [cytosol] + sn-Glycerol 3-phosphate [extracellular space] + Orthophosphate [extracellular space] <-> sn-Glycerol 3-phosphate [cytosol]

79. T00050
   Glycerol [extracellular space] <-> Glycerol [cytosol]

80. T00055
   H+ [extracellular space] + Glycolate [extracellular space] <-> Glycolate [cytosol] + H+ [cytosol]

81. T00056
   H+ [extracellular space] + Guanine [extracellular space] <-> H+ [cytosol] + Guanine [cytosol]

82. T00057
   H+ [extracellular space] + homobetaine [extracellular space] <-> H+ [cytosol] + homobetaine [cytosol]

83. T00058
   H+ [extracellular space] + hydroxyethylthiazole [extracellular space] <-> H+ [cytosol] + hydroxyethylthiazole [cytosol]

84. T00059
   Hypoxanthine [extracellular space] + H+ [extracellular space] <-> H+ [cytosol] + Hypoxanthine [cytosol]

85. T00066
   H+ [extracellular space] + L-Carnitine [extracellular space] <-> H+ [cytosol] + L-Carnitine [cytosol]

86. T00070
   H+ [extracellular space] + L-Isoleucine [extracellular space] <-> H+ [cytosol] + L-Isoleucine [cytosol]

87. T00069
   L-Isoleucine [cytosol] + H+ [extracellular space] + L-Isoleucine [extracellular space] <-> H+ [cytosol]

88. T00071
   H+ [extracellular space] + (S)-Lactate [extracellular space] <-> (S)-Lactate [cytosol] + H+ [cytosol]

89. T00073
   H+ [extracellular space] + L-Leucine [extracellular space] <-> H+ [cytosol] + L-Leucine [cytosol]

90. T00072
   L-Leucine [cytosol] + H+ [extracellular space] + L-Leucine [extracellular space] <-> H+ [cytosol]

91. T00074
   H+ [extracellular space] + L-Lysine [extracellular space] <-> H+ [cytosol] + L-Lysine [cytosol]

92. T00075
   H+ [extracellular space] + L-Pipecolate [extracellular space] <-> H+ [cytosol] + L-Pipecolate [cytosol]

93. T00077
   H+ [extracellular space] + L-Serine [extracellular space] <-> H+ [cytosol] + L-Serine [cytosol]

94. T00078
   L-Serine [cytosol] + H+ [extracellular space] + L-Serine [extracellular space] <-> H+ [cytosol]

95. T00153
   L-Serine [extracellular space] <-> L-Serine [cytosol]

96. T00079
   L-Threonine [cytosol] + H+ [extracellular space] + L-Threonine [extracellular space] <-> H+ [cytosol]

97. T00081
   H+ [extracellular space] + L-Valine [extracellular space] <-> H+ [cytosol] + L-Valine [cytosol]

98. T00080
   H+ [extracellular space] + L-Valine [cytosol] + L-Valine [extracellular space] <-> H+ [cytosol]

99. T00082
   H+ [extracellular space] + Macrolide-Antibiotics [cytosol] <-> H+ [cytosol] + Macrolide-Antibiotics [extracellular space]

100. T00084
   Magnesium cation [extracellular space] <-> Magnesium cation [cytosol]

101. T00083
   Magnesium cation [cytosol] + Magnesium cation [extracellular space] <->

102. T00085
   ATP [cytosol] + H2O [extracellular space] + Maltodextrin [extracellular space] <-> Orthophosphate [cytosol] + ADP [cytosol] + Maltodextrin [cytosol]

103. T00087
   ATP [cytosol] + H2O [extracellular space] + Manganese [extracellular space] <-> Orthophosphate [cytosol] + ADP [cytosol] + Manganese [cytosol]

104. T00088
   H+ [extracellular space] + Manganese [extracellular space] <-> H+ [cytosol] + Manganese [cytosol]

105. T00090
   Orthophosphate [cytosol] + 2 D-Mannose 6-phosphate [extracellular space] <-> D-Mannose 6-phosphate [cytosol]

106. T00091
   H+ [extracellular space] + MgHPO4 [extracellular space] <-> H+ [cytosol] + MgHPO4 [cytosol]

107. T00092
   H+ [extracellular space] + MnHPO4 [extracellular space] <-> H+ [cytosol] + MnHPO4 [cytosol]

108. T00093
   ATP [cytosol] + H2O [extracellular space] + MoO4-2 [extracellular space] <-> Orthophosphate [cytosol] + ADP [cytosol] + MoO4-2 [cytosol]

109. T00096
   Nickel [extracellular space] <-> Nickel [cytosol]

110. T00098
   H+ [extracellular space] + Nitrite [extracellular space] <-> H+ [cytosol] + Nitrite [cytosol]

111. T00097
   Nitrite [cytosol] + Nitrite [extracellular space] <->

112. T00099
   H+ [extracellular space] + N,N-Dimethylglycine [extracellular space] <-> H+ [cytosol] + N,N-Dimethylglycine [cytosol]

113. T00100
   ATP [cytosol] + H2O [extracellular space] + Oligopeptide [extracellular space] <-> Orthophosphate [cytosol] + ADP [cytosol] + Oligopeptide [cytosol]

114. T00102
   ATP [cytosol] + H2O [extracellular space] + phosphite [extracellular space] <-> Orthophosphate [cytosol] + ADP [cytosol] + phosphite [cytosol]

115. T00103
   ATP [cytosol] + H2O [extracellular space] + phosphonates [extracellular space] <-> ADP [cytosol] + phosphonates [cytosol]

116. T00106
   ATP [cytosol] + H2O [extracellular space] + Putrescine [extracellular space] <-> Orthophosphate [cytosol] + ADP [cytosol] + Putrescine [cytosol]

117. T00107
   Ribitol [extracellular space] <-> Ribitol [cytosol]

118. T00108
   Riboflavin [extracellular space] <-> Riboflavin [cytosol]

119. T00111
   ATP [cytosol] + H2O [extracellular space] + Spermidine [extracellular space] <-> Orthophosphate [cytosol] + ADP [cytosol] + Spermidine [cytosol]

120. T00113
   H+ [extracellular space] + Taurine [extracellular space] <-> H+ [cytosol] + Taurine [cytosol]

121. T00115
   H+ [extracellular space] + TPEP [extracellular space] <-> H+ [cytosol] + TPEP [cytosol]

122. T00117
   H+ [extracellular space] + Uracil [extracellular space] <-> H+ [cytosol] + Uracil [cytosol]

123. T00118
   Urea [extracellular space] <-> Urea [cytosol]

124. T00119
   H+ [extracellular space] + Uridine [extracellular space] <-> H+ [cytosol] + Uridine [cytosol]

125. T00120
   H+ [extracellular space] + Xanthine [cytosol] <-> H+ [cytosol] + xanthine [extracellular space]

126. T00123
   Zinc cation [extracellular space] <-> Zinc cation [cytosol]

127. T00121
   2 H+ [extracellular space] + Zinc cation [cytosol] + Zinc cation [extracellular space] <-> 2 H+ [cytosol]

128. T00124
   ATP [cytosol] + H2O [extracellular space] + Zinc cation [extracellular space] <-> Orthophosphate [cytosol] + ADP [cytosol] + Zinc cation [cytosol]

129. T00125
   H+ [extracellular space] + ZnHPO4 [extracellular space] <-> H+ [cytosol] + ZnHPO4 [cytosol]

130. T00126
   H2O [cytosol] + H+ [cytosol] + ATP [cytosol] + H+ [extracellular space] <-> Orthophosphate [cytosol] + ADP [cytosol]

131. T00131
   5-Aminolevulinate [extracellular space] <-> 5-Aminolevulinate [cytosol]

132. T00132
   Hydroxymethylpyrimidine [extracellular space] <-> 4-Amino-5-hydroxymethyl-2-methylpyrimidine [cytosol]

133. T00133
   Thymidine [extracellular space] + H+ [extracellular space] <-> Thymidine [cytosol] + H+ [cytosol]

134. T00134
   Cobamide coenzyme [extracellular space] <-> Cobamide coenzyme [cytosol]

135. T00135
   Cobinamide [extracellular space] <-> Cobinamide [cytosol]

136. T00137
   Cadmium [cytosol] + Cadmium [extracellular space] <->

137. T00140
   Chloramphenicol [cytosol] + H+ [extracellular space] + Chloramphenicol [extracellular space] <-> H+ [cytosol]

138. T00147
   Arsenite [cytosol] + H+ [extracellular space] + Arsenite [extracellular space] <-> H+ [cytosol]

139. T00150
   Antimonite [cytosol] + H+ [extracellular space] <-> Antimonite [extracellular space] + H+ [cytosol]

140. T00152
   NAD+ [extracellular space] <-> NAD+ [cytosol]

141. T00154
   L-Methionine [extracellular space] <-> L-Methionine [cytosol]

142. T00155
   L-Cysteine [extracellular space] <-> L-Cysteine [cytosol]

143. T00127
   L-Cysteine [cytosol] + L-Cysteine [extracellular space] <->

144. T00156
   L-Asparagine [extracellular space] <-> L-Asparagine [cytosol]

145. T00157
   Thiamine [extracellular space] <-> Thiamine [cytosol]

146. T00158
   L-Homocysteine [extracellular space] <-> L-Homocysteine [cytosol]